MAGT1: pathway-derived functional interactions
Reactome functional interaction network. Organism: Homo sapiens.

MAGT1 is functionally linked, without direction, to [same complex] DAD1, DDOST, OST4, RPN1, RPN2, STT3B, TMEM258.